Chlorquinaldol
Mus musculus, Comparative Toxicogenomics Database, MeSH D002750

Interactions in context:
- Chlorquinaldol inhibits the reaction [[Lipopolysaccharides co-treated with Adenosine Triphosphate] results in increased cleavage of and results in increased secretion of CASP1 protein] (PMID 36002070)
- Chlorquinaldol inhibits the reaction [[Lipopolysaccharides co-treated with Nigericin] results in increased cleavage of and results in increased secretion of CASP1 protein] (PMID 36002070)
- Chlorquinaldol inhibits the reaction [[Lipopolysaccharides co-treated with Nigericin] results in increased cleavage of and results in increased secretion of GSDMD protein] (PMID 36002070)
- Chlorquinaldol inhibits the reaction [[Lipopolysaccharides co-treated with Adenosine Triphosphate] results in increased secretion of IL1B protein] (PMID 36002070)
- Chlorquinaldol inhibits the reaction [[Lipopolysaccharides co-treated with Imiquimod] results in increased secretion of IL1B protein] (PMID 36002070)
- Chlorquinaldol inhibits the reaction [[Lipopolysaccharides co-treated with Nigericin] results in increased cleavage of and results in increased secretion of IL1B protein] (PMID 36002070)
- Chlorquinaldol inhibits the reaction [[Lipopolysaccharides co-treated with Nigericin] results in increased secretion of IL1B protein] (PMID 36002070)
- Chlorquinaldol inhibits the reaction [[Lipopolysaccharides co-treated with Uric Acid] results in increased secretion of IL1B protein] (PMID 36002070)
- Chlorquinaldol inhibits the reaction [NLRP3 protein binds to PYCARD protein] (PMID 36002070)

Effects on cell and tissue processes:
- Chlorquinaldol results in decreased positive regulation of NLRP3 inflammasome complex assembly, in Macrophages, Cell Line (PMID 36002070)
- [Chlorquinaldol results in decreased positive regulation of reactive oxygen species biosynthetic process] which results in decreased positive regulation of NLRP3 inflammasome complex assembly, in Macrophages, Cell Line (PMID 36002070)
- Chlorquinaldol inhibits the reaction [[Lipopolysaccharides co-treated with Nigericin] results in increased positive regulation of reactive oxygen species biosynthetic process], in Macrophages, Cell Line (PMID 36002070)
